Pathway: selenocysteinyl-tRNA(Sec) biosynthesis
Organism: Synechococcus sp. (strain JA-2-3B'a(2-13)) (Cyanobacteria bacterium Yellowstone B-Prime)

Class: Aminoacyl-tRNA biosynthesis

Sub-pathway: L-seryl-tRNA(Sec) from L-serine and tRNA(Sec)
Step 1 of 1: Serine--tRNA ligase, gene serS (CYB_1790), UniProt Q2JKN4, EC 6.1.1.11
  tRNA(Ser) + L-serine + ATP = L-seryl-tRNA(Ser) + AMP + diphosphate + H(+) [RHEA:12292]
  tRNA(Sec) + L-serine + ATP = L-seryl-tRNA(Sec) + AMP + diphosphate + H(+) [RHEA:42580]
  Location: Cytoplasm
  Evidence for the pathway: by sequence model
